MNXR160709: 4-step phytoene desaturase

Reaction: all-trans-phytoene + 4 Plastoquinone = 4 Plastoquinol + Lycopene
Not balanced or not checked.

The same reaction in each source database:
- BiGG PHYDS4S_h (4-step phytoene desaturase): Lycopene + 4 Plastoquinol = All-trans-Phytoene + 4 Plastoquinone
